References for The Mg2+ Transporter-E (MgtE) Family (TC 1.A.26)
============================================================

Bennett, B.D., K.E. Redford, and J.A. Gralnick. (2018). MgtE Homolog FicI Acts as a Secondary Ferrous Iron Importer in Shewanella oneidensis Strain MR-1. Appl. Environ. Microbiol. 84:.
Chatterjee, S., R. Brahma, and H. Raghuraman. (2020). Gating-related Structural Dynamics of the MgtE Magnesium Channel in Membrane-Mimetics Utilizing Site-Directed Tryptophan Fluorescence. J. Mol. Biol. [Epub: Ahead of Print]
de Baaij, J.H., M.J. Groot Koerkamp, M. Lavrijsen, F. van Zeeland, H. Meijer, F.C. Holstege, R.J. Bindels, and J.G. Hoenderop. (2013). Elucidation of the distal convoluted tubule transcriptome identifies new candidate genes involved in renal Mg2+ handling. Am. J. Physiol. Renal Physiol 305: F1563-1573.
Fleig, A., M. Schweigel-Röntgen, and M. Kolisek. (2013). Solute Carrier Family SLC41, what do we really know about it? Wiley Interdiscip Rev Membr Transp Signal 2:.
Franken, G.A.C., M.A. Huynen, L.A. Martínez-Cruz, R.J.M. Bindels, and J.H.F. de Baaij. (2022). Structural and functional comparison of magnesium transporters throughout evolution. Cell Mol Life Sci 79: 418.
Hattori, M., N. Iwase, N. Furuya, Y. Tanaka, T. Tsukazaki, R. Ishitani, M.E. Maguire, K. Ito, A. Maturana, and O. Nureki. (2009). Mg2+-dependent gating of bacterial MgtE channel underlies Mg2+ homeostasis. EMBO. J. 28: 3602-3612.
Hattori, M., Y. Tanaka, S. Fukai, R. Ishitani, and O. Nureki. (2007). Crystal structure of the MgtE Mg2+ transporter. Nature 448: 1072-1075.
Hurd TW., Otto EA., Mishima E., Gee HY., Inoue H., Inazu M., Yamada H., Halbritter J., Seki G., Konishi M., Zhou W., Yamane T., Murakami S., Caridi G., Ghiggeri G., Abe T. and Hildebrandt F. (2013). Mutation of the Mg2+ transporter SLC41A1 results in a nephronophthisis-like phenotype. J Am Soc Nephrol. 24(6):967-77.
Ishitani, R., Y. Sugita, N. Dohmae, N. Furuya, M. Hattori, and O. Nureki. (2008). Mg2+-sensing mechanism of Mg2+ transporter MgtE probed by molecular dynamics study. Proc. Natl. Acad. Sci. USA 105: 15393-15398.
Jin, F., M. Sun, T. Fujii, Y. Yamada, J. Wang, A.D. Maturana, M. Wada, S. Su, J. Ma, H. Takeda, T. Kusakizako, A. Tomita, Y. Nakada-Nakura, K. Liu, T. Uemura, Y. Nomura, N. Nomura, K. Ito, O. Nureki, K. Namba, S. Iwata, Y. Yu, and M. Hattori. (2021). The structure of MgtE in the absence of magnesium provides new insights into channel gating. PLoS Biol 19: e3001231.
Kehres, D.G. and M.E. Maguire. (2002). Structure, properties and regulation of magnesium transport proteins. Biometals 15: 261-270.
Kimura, T., V.A. Lorenz-Fonfria, S. Douki, H. Motoki, R. Ishitani, O. Nureki, M. Higashi, and Y. Furutani. (2018). Vibrational and Molecular Properties of Mg Binding and Ion Selectivity in the Magnesium Channel MgtE. J Phys Chem B. [Epub: Ahead of Print]
Kolisek, M., P. Launay, A. Beck, G. Sponder, N. Serafini, M. Brenkus, E.M. Froschauer, H. Martens, A. Fleig, and M. Schweigel. (2008). SLC41A1 is a novel mammalian Mg2+ carrier. J. Biol. Chem. 283: 16235-16247.
Mandt, T., Y. Song, A.M. Scharenberg, and J. Sahni. (2011). SLC41A1 Mg2+ transport is regulated via Mg2+-dependent endosomal recycling through its N-terminal cytoplasmic domain. Biochem. J. 439: 129-139.
Maruyama, T., S. Imai, M. Osawa, M. Hattori, R. Ishitani, O. Nureki, and I. Shimada. (2013). Backbone resonance assignments for the cytoplasmic region of the Mg2+ transporter MgtE in the Mg (2+)-unbound state. Biomol NMR Assign 7: 93-96.
Merino, S., R. Gavín, M. Altarriba, L. Izquierdo, M.E. Maguire, and J.M. Tomás. (2001). The MgtE Mg2+ transport protein is involved in Aeromonas hydrophila adherence. FEMS Microbiol. Lett. 198: 189-195.
Moomaw, A.S. and M.E. Maguire. (2008). The unique nature of mg2+ channels. Physiology (Bethesda) 23: 275-285.
Payandeh, J., R. Pfoh, and E.F. Pai. (2013). The structure and regulation of magnesium selective ion channels. Biochim. Biophys. Acta. 1828: 2778-2792.
Pohland, A.C. and D. Schneider. (2019). Mg2+ homeostasis and transport in cyanobacteria - at the crossroads of bacterial and chloroplast Mg2+ import. Biol Chem. [Epub: Ahead of Print]
Sahni, J. and A.M. Scharenberg. (2013). The SLC41 family of MgtE-like magnesium transporters. Mol Aspects Med 34: 620-628.
Sahni, J., B. Nelson, and A.M. Scharenberg. (2007). SLC41A2 encodes a plasma-membrane Mg2+ transporter. Biochem. J. 401: 505-513.
Sahni, J., Y. Song, and A.M. Scharenberg. (2012). The B. subtilis MgtE magnesium transporter can functionally compensate TRPM7-deficiency in vertebrate B-cells. PLoS One 7: e44452.
Schäffers, O.J.M., J.G.J. Hoenderop, R.J.M. Bindels, and J.H.F. de Baaij. (2018). The rise and fall of novel renal magnesium transporters. Am. J. Physiol. Renal Physiol 314: F1027-F1033.
Schmitz, C., F. Deason, and A.L. Perraud. (2007). Molecular components of vertebrate Mg2+-homeostasis regulation. Magnes Res 20: 6-18.
Smith, R.L., L.J. Thompson, and M.E. Maguire. (1995). Cloning and characterization of MgtE, a putative new class of Mg2+ transporter from Bacillus firmus OF4. J. Bacteriol. 177: 1233-1238.
Sponder, G., K. Rutschmann, and M. Kolisek. (2013). "Inside-in" or "inside-out"? The membrane topology of SLC41A1. Magnes Res 26: 176-181.
Takeda, H., M. Hattori, T. Nishizawa, K. Yamashita, S.T. Shah, M. Caffrey, A.D. Maturana, R. Ishitani, and O. Nureki. (2014). Structural basis for ion selectivity revealed by high-resolution crystal structure of Mg2+ channel MgtE. Nat Commun 5: 5374.
Wabakken, T., E. Rian, M. Kveine, and H.C. Aasheim. (2003). The human solute carrier SLC41A1 belongs to a novel eukaryotic subfamily with homology to prokaryotic MgtE Mg2+ transporters. Biochem. Biophys. Res. Commun. 306: 718-724.
Wang, M., Y. Zhao, Y. Hayashi, K. Ito, and M. Hattori. (2023). Novel Mg binding sites in the cytoplasmic domain of the MgtE Mg channels revealed by X-ray crystal structures. Acta Biochim Biophys Sin (Shanghai) 55: 683-690.
Wijekoon, C.J., T.R. Young, A.G. Wedd, and Z. Xiao. (2015). CopC protein from Pseudomonas fluorescens SBW25 features a conserved novel high-affinity Cu(II) binding site. Inorg Chem 54: 2950-2959.